ABA Speeds Up the Progress of Color in Developing F. chiloensis Fruit through the Activation of PAL, CHS and ANS, Key Genes of the Phenylpropanoid/Flavonoid and Anthocyanin Pathways
ABA Speeds Up the Progress of Color in Developing F. chiloensis Fruit through the Activation of PAL, CHS and ANS, Key Genes of the Phenylpropanoid/Flavonoid and Anthocyanin Pathways. Elena Mattus-Araya, et al. Int J Mol Sci. 2022 Apr;23(7):3854. PMC8998795, F10

General view of the phenylpropanoid/flavonoid pathway highlighting the expression changes in response to ABA treatment that explains the increment of color in Fragaria chiloensis fruit. In the scheme, green arrows indicate the increment in expression promoted by ABA; light blue arrow indicates a transitory increment in the expression; blue arrows indicate no changes in the expression level; yellow arrows denote a transient reduction in the expression followed by the increment in expression; red arrows indicate a decrease in the expression level; dashed blue line indicate that transcripts for the gene were not detected in the fruit. The metabolic pathway has been modified from [].
